MNXR132252: subtilisin

Reaction: N-Acetyl-O-acetyl-L-tyrosine (MNXM168482) + methanol (MNXM729799) = N-Acetyl-O-acetyl-L-tyrosine methyl ester (MNXM168483) + H2O (WATER)
Not balanced or not checked.
Compounds:
- N-Acetyl-O-acetyl-L-tyrosine (MNXM168482; sabiorkM:29204)
- methanol (MNXM729799; chebi:17790), CH4O, charge 0, SMILES [H]OC([H])([H])[H]
- N-Acetyl-O-acetyl-L-tyrosine methyl ester (MNXM168483; sabiorkM:29205)
- H2O (WATER; mnx:WATER), H2O, charge 0, SMILES [H]O[H]
EC numbers: 3.4.21.62 (subtilisin)

The same reaction in each source database:
- SABIO-RK 13701: H2O + N-Acetyl-O-acetyl-L-tyrosine methyl ester = Methanol + N-Acetyl-O-acetyl-L-tyrosine
